Relations of Homo sapiens ITIH1 in Comparative Toxicogenomics Database, through Pathway Commons
Gene-to-gene relations here were derived automatically, often by joining two papers through a shared chemical. They need not mean that one gene acts on the other.

ITIH1 has its expression controlled by INS [PMID 28628672].
ITIH1 has its state changed by ABCG2 [PMID 23896426, 37660740]; ADRA1A [PMID 16768462, 20030735]; ADRA1B [PMID 16768462, 20030735]; ADRA1D [PMID 16768462, 20030735]; ADRA2A [PMID 16768462, 20030735]; ADRA2B [PMID 16768462, 20030735]; ADRA2C [PMID 16768462, 20030735]; AGT [PMID 16768462, 18331727]; AKT1 [PMID 16094411, 16768462]; ALB [PMID 16642209]; ARSB [PMID 29794138]; ATOX1 [PMID 23896426, 32278528]; ATP2B1 [PMID 16452157, 16768462]; ATP2B4 [PMID 16452157, 16768462]; ATP7A [PMID 11350187, 14985339, 15467011, 15923132, 21336677, 23345593 and 5 more]; ATP7B [PMID 16549536, 23896426, 24368744, 24522273, 32278528]; BDKRB1 [PMID 16768462]; BDKRB2 [PMID 15363968, 16768462, 17571167, 18054572]; C5 [PMID 16768462, 19284563, 19346296]; CA1 [PMID 23720494, 23896426]; CASR [PMID 16768462, 17041782, 19781536, 21562303]; CAV3 [PMID 16768462, 21294223]; CCL11 [PMID 10984371, 16768462]; CCL13 [PMID 10984371, 16768462]; CCL2 [PMID 10984371, 16768462, 16771778].
ITIH1 has its state changed by CCL5 [PMID 10984371, 16768462]; CCL7 [PMID 10984371, 16768462]; CCR10 [PMID 12055238, 16768462]; CCR4 [PMID 12055238, 16768462]; CCR8 [PMID 12055238, 16768462]; CCR9 [PMID 12055238, 16768462]; CD28 [PMID 14607919, 16768462]; CD44; CHRM1 [PMID 12456425, 16768462]; CHRNA7 [PMID 16768462, 21051662, 21715663]; CHRNB2 [PMID 16768462, 21715663]; CLDN3 [PMID 23053666, 23896426]; CLDN4 [PMID 23053666, 23896426]; CXCL10 [PMID 16768462, 25833952]; CXCL12 [PMID 10984371, 11872090, 16768462]; CXCL2 [PMID 16768462, 25833952]; CXCL5 [PMID 16768462, 25833952]; CXCL8 [PMID 10984371, 11298490, 15748943, 16768462]; CXCL9 [PMID 12517959, 16768462, 25833952]; CXCR1 [PMID 11298490, 12055238, 16768462]; CXCR2 [PMID 11298490, 16768462, 25833952]; CXCR3 [PMID 12055238, 12517959, 16768462, 25833952]; CXCR4 [PMID 12055238, 16768462]; CXCR5 [PMID 12055238, 16768462]; CYP2E1 [PMID 16768462, 19028543].
ITIH1 has its state changed by CYSLTR1 [PMID 8014876, 9934474, 10391245, 10462554, 10509933, 11093801 and 6 more]; CYSLTR2 [PMID 11093801, 16768462]; EDN1 [PMID 16768462, 19429182]; EGF [PMID 1502195, 11527950, 16768462, 23896426]; ESR1 [PMID 23896426, 31689473]; F2 [PMID 2125206, 16768462, 22244921]; F2RL1 [PMID 16768462, 16793902, 17571167]; F2RL3 [PMID 16702038, 16768462]; FSHB [PMID 21520325]; GCLC [PMID 23896426]; GPBAR1 [PMID 16768462, 23022524]; HAS2 [PMID 11318944]; HCAR3 [PMID 16768462, 19237584]; HRH1 [PMID 2419744, 11238657, 16768462, 19443731, 32061592]; HRH4 [PMID 11181941, 16768462, 17507084]; HSPA1B [PMID 16513158, 23896426]; IFNA1 [PMID 16005709, 23896426]; IFNA13 [PMID 16005709, 23896426]; IFNG [PMID 16768462, 19306086, 23747339, 23896426, 26609140]; IL1A [PMID 1502195, 9278552, 23896426]; IL1B [PMID 1502195, 11318944, 16768462, 23747339, 23896426]; IL6 [PMID 16513158, 16768462, 20471814, 21333594, 23896426, 24576911]; ITPR1 [PMID 16768462, 17241155]; KCNN4 [PMID 14985237, 16768462]; KDR [PMID 16768462].
ITIH1 has its state changed by KNG1 [PMID 10535458, 15363968, 16768462, 18054572]; LEP [PMID 10965932, 16768462, 23896426]; MCOLN1 [PMID 20864526, 23896426]; MIR182 [PMID 22045813, 23896426]; MIR183 [PMID 22045813, 23896426]; MIR96 [PMID 22045813, 23896426]; MT1A [PMID 22995156, 23896426]; MT2A [PMID 20303360, 21328412, 23896426]; MTHFR [PMID 23896426, 24583748]; NBDY [PMID 23720494, 23896426]; NGB [PMID 19154338, 23896426]; OR1D2 [PMID 16768462, 21454470]; P2RX3 [PMID 12694404, 16768462]; P2RX7 [PMID 16768462]; P2RY1 [PMID 12694404, 16768462]; P2RY2 [PMID 16768462]; P2RY4 [PMID 12694404, 16768462]; PAFAH1B1 [PMID 15001556, 16768462]; PDGFB [PMID 16768462, 19576918]; PKD1 [PMID 15001556, 16768462]; PKD2 [PMID 15001556, 16768462]; PLA2G1B [PMID 15528384, 16768462]; PON2 [PMID 16141008, 16768462]; PPCDC [PMID 23720494, 23896426]; PRKCE [PMID 16768462, 16793902].
ITIH1 has its state changed by PRKD1 [PMID 15471852, 16768462]; PSEN1 [PMID 21239495, 23896426]; PTGDR2 [PMID 16256979, 16768462]; PTGIR [PMID 16768462]; PTH [PMID 16094769, 16768462]; RAD50 [PMID 21520325]; RYR1 [PMID 16372898, 16768462, 18719443, 19191329]; SCO1 [PMID 21563821, 23896426]; SCO2 [PMID 21563821, 23345593, 23896426]; SCT [PMID 1220513, 16768462]; SELENBP1 [PMID 23720494, 23896426]; SLC11A2 [PMID 12388109, 16768462, 19306086, 22562489, 23764342, 23896426 and 1 more]; SLC30A1 [PMID 18615482, 23896426]; SLC30A10 [PMID 16768462, 22926781, 24576911, 26628504, 28860195]; SLC30A2 [PMID 17065149, 17126599, 17349999, 19494234, 19496757, 23896426]; SLC30A3 [PMID 17349999, 23896426]; SLC30A5 [PMID 17234632, 23896426]; SLC30A8 [PMID 16984975, 23896426]; SLC31A1 [PMID 23896426, 25594011, 32278528]; SLC31A2 [PMID 23896426, 24522273]; SLC39A1 [PMID 11301334, 12888280, 14525987, 15322118, 17126599, 23896426 and 1 more]; SLC39A14 [PMID 16768462, 23896426, 24576911, 28860195, 28904291]; SLC39A4 [PMID 12801924, 14709598, 15322118, 17126599, 17202136, 23896426]; SLC39A6 [PMID 12839489, 17126599, 18272141, 23896426]; SLC39A8 [PMID 18390834, 22345571, 23896426, 26102734, 34822840].
ITIH1 has its state changed by SLC40A1 [PMID 16768462, 22178646]; SLC47A1 [PMID 23896426, 27871888]; SLC47A2 [PMID 23896426, 27871888]; SLC8A1 [PMID 10329968, 23896426]; SMAD2; SMAD3; SMIM1 [PMID 23720494, 23896426]; SPHK1 [PMID 16768462]; STIM1 [PMID 16768462, 18439569]; TF [PMID 8782865, 16768462]; TGFA [PMID 9263032, 11527950, 16768462]; TGFB1 [PMID 15703175, 16768462]; TLR4 [PMID 31226360]; TNF [PMID 7532385, 16513158, 16768462, 18704935, 19306086, 22345571 and 3 more]; TNFAIP6 [PMID 25561734]; TRPA1 [PMID 16768462, 17314320, 17684094, 19507004]; TRPC1 [PMID 16768462, 24953315]; TRPC6 [PMID 11535132, 14551041, 16768462, 21562303]; TRPM2 [PMID 16768462, 22036725]; TRPM7 [PMID 16768462, 19515901, 23896426, 30770447, 32080757]; TRPV1 [PMID 11606325, 16597917, 16768462, 17332266, 17508023, 19602228]; TRPV2 [PMID 16768462]; TRPV4 [PMID 16768462, 18355916]; TRPV5 [PMID 16768462, 23747339, 23896426, 23968883]; TRPV6 [PMID 16768462, 17292493, 19996302, 21146870, 23896426, 23968883 and 1 more].
ITIH1 has its state changed by UROD [PMID 16325539, 16768462]; VEGFA [PMID 14551041, 16768462, 30524369].
ITIH1 is affected by 2,3,7,8-tetrachlorodibenzodioxine [PMID 21632981, 26238291]; 2,4-dibromophenyl 2,4,6-tribromophenyl ether [PMID 31675489]; 3-isobutyl-1-methyl-7H-xanthine [PMID 28628672]; Aflatoxin B2 alpha [PMID 30157460]; Arsenic Trioxide [PMID 20458559]; CGP 52608 [PMID 28238834]; Ca ++ [PMID 16768462]; Copper; Manganese [PMID 16768462]; Mercury [PMID 22030286]; N-Nitrosopyrrolidine [PMID 32234424]; O-methyleugenol [PMID 32234424]; Zinc deficiency; aflatoxin B1 [PMID 19770486, 20106945, 27153756, 30157460]; benzo[a]pyrene [PMID 19770486, 22300585, 26238291, 27901495, 32234424]; birabresib [PMID 35486664]; bisphenol A [PMID 31601247]; bisphenol F [PMID 31601247]; cadmium atom; calcium dichloride [PMID 16768462]; carmustine [PMID 15980968]; chondroitin sulfate; copper(II) sulfate [PMID 19549813]; cyclosporin A [PMID 20106945, 25562108]; dexamethasone [PMID 28628672].
ITIH1 is affected by fulvestrant [PMID 31601247]; hyaluronic acid; indometacin [PMID 28628672]; magnesium atom [PMID 16768462]; magnesium dichloride [PMID 16768462]; manganese(II) chloride [PMID 16768462]; nickel atom; paracetamol [PMID 29067470]; quercetin [PMID 21632981]; sodium arsenite [PMID 29301061, 37682722]; triphenyl phosphate [PMID 28934090]; urethane [PMID 28818685]; valproic acid [PMID 25979313, 29154799].
ITIH1 is in a complex with RORA; TNFAIP6.